Pathway figure: Increased STAT5 initiates cancer and decreased STAT5 diminishes cancer promotion in genetically engineered mouse models
Paper: Signal transducer and activator of transcription 5 as a key signaling pathway in normal mammary gland developmental biology and breast cancer. Priscilla A Furth, et al. Breast Cancer Res. 2011;13(5):220-220. PMC3262193, Figure 6
Text mining of the figure suggests these Homo sapiens genes: TGFA, ESR1, STAT5B, STAT5A

Caption: Increased STAT5 initiates cancer and decreased STAT5 diminishes cancer promotion in genetically engineered mouse models. Increased levels of STAT5 expression and/or activation either directly by transgene-mediated STAT5 overexpression or indirectly through genetically engineered loss of caveolin-1 leads to initiation, promotion, and progression to mammary cancer. Decreased levels of STAT5 expression reduce cancer promotion initiated by transgene-mediated overexpression of prolactin, transforming growth factor-alpha (TGF-α), and estrogen receptor-alpha (ERα) as well as mammary-targeted simian virus 40 T antigen. STAT5, signal transducer and activator of transcription 5.
